A glycan

[Properties]
  Mass: 834.7 (Cer)
  Composition: (Gal)1 (GalNAc)1 (Glc)1 (Neu5Gc)1 (Cer)1

Name of this glycan: GM2-NeuGc
KEGG glycan G00342
Also called: (Gal)1 (GalNAc)1 (Glc)1 (Neu5Gc)1 (Cer)1

[Cross-references]
  CCSD
  :
  7535
  8652
  13658
  14864
  17771
  20751
  20957
  21288
  21302
  21332
  22086
  22427
  22734
  22959
  23159
  24239
  24993
  25403
  30740
  35298
  35789
  35934
  37077
  37082
  37099
  40449
  47177
  47712
  48572
  GlyTouCan:
  G56478LD
  JCGGDB:
  JCGG-STR009731
  GlycoEpitope:
  EP0052
  EP0302
  EP0303
  EP0320
